# HIV-2 protein Vpx
KEGG ortholog K25997
Symbol: vpx

Pathways:
Virion - Human immunodeficiency virus (map03260)

Functional classification:
KEGG Orthology (KO) > Brite Hierarchies > Viral protein families > Viral proteins
Viral proteins > ssRNA-RT viruses > Human immunodeficiency virus

References:
Bergamaschi A et al. The human immunodeficiency virus type 2 Vpx protein usurps the CUL4A-DDB1 DCAF1 ubiquitin ligase to overcome a postentry block in macrophage infection. J Virol 83:4854-60 (2009) doi:10.1128/JVI.00187-09
